# GNG12
Type: protein
Organism: Homo sapiens
Identifier: Q9UBI6
Protein name: Guanine nucleotide-binding protein G(I)/G(S)/G(O) subunit gamma-12

Targets:
- GNG12 up-regulates AKT2 by binding. PMID 16293724
- GNG12 up-regulates PI3K (complex) by binding. PMID 16293724
- GNG12 up-regulates PIK3CA by binding. PMID 16293724
- GNG12 up-regulates PLCE1 by binding. PMID 17251915
- GNG12 down-regulates PRKACA by binding. PMID 17251915